Pathway figure: Systematic diagram showing how the lncRNA SNHG4/let-7e/KDM3A/p21 pathway is involved in the development of NSCLClncRNA SNHG4 binds with miR-let-7e and thus positively regulates the expression of KDM3A
Paper: The long non-coding RNA SNHG4/microRNA-let-7e/KDM3A/p21 pathway is involved in the development of non-small cell lung cancer. Fan Wang, et al. Mol Ther Oncolytics. 2021 Mar 26;20:634-645. PMC7995486, Figure 7
Candidate Homo sapiens genes, from OCR of the figure and alias matching: KDM3A, TP53

Caption: Systematic diagram showing how the lncRNA SNHG4/let-7e/KDM3A/p21 pathway is involved in the development of NSCLClncRNA SNHG4 binds with miR-let-7e and thus positively regulates the expression of KDM3A. KDM3A, a histone demethylase, inhibits the transcriptional activity of p53 by erasing p53-k372me1 and reduces the expression of p21. In this context, reduced p21 promotes the development of NSCLC.
